L-threonine biosynthesis in Geobacillus stearothermophilus (Bacillus stearothermophilus)

Class: Amino-acid biosynthesis

Sub-pathway: L-threonine from L-aspartate
Step 1 of 5: Aspartokinase, gene lysC, UniProt P53553, EC 2.7.2.4
  L-aspartate + ATP = 4-phospho-L-aspartate + ADP [RHEA:23776]
  Regulation: Lysine-sensitive.
  Function: Catalyzes the phosphorylation of the beta-carboxyl group of aspartic acid with ATP to yield 4-phospho-L-aspartate, which is involved in the branched biosynthetic pathway leading to the biosynthesis of amino acids threonine, isoleucine and methionine.
